Peptidoglycan biosynthesis in Psychrobacter arcticus (strain DSM 17307 / VKM B-2377 / 273-4)

Class: Cell wall biogenesis

Member: Phospho-N-acetylmuramoyl-pentapeptide-transferase, gene mraY (Psyc_2051), UniProt Q4FQ10, EC 2.7.8.13
  UDP-N-acetyl-alpha-D-muramoyl-L-alanyl-gamma-D-glutamyl-meso-2,6-diaminopimeloyl-D-alanyl-D-alanine + di-trans,octa-cis-undecaprenyl phosphate = di-trans,octa-cis-undecaprenyl diphospho-N-acetyl-alpha-D-muramoyl-L-alanyl-D-glutamyl-meso-2,6-diaminopimeloyl-D-alanyl-D-alanine + UMP [RHEA:28386]
  Cofactors: Mg(2+)
  Location: Cell inner membrane; Multi-pass membrane protein
  Function: Catalyzes the initial step of the lipid cycle reactions in the biosynthesis of the cell wall peptidoglycan: transfers peptidoglycan precursor phospho-MurNAc-pentapeptide from UDP-MurNAc-pentapeptide onto the lipid carrier undecaprenyl phosphate, yielding undecaprenyl-pyrophosphoryl-MurNAc-pentapeptide, known as lipid I.
  Evidence for the pathway: by sequence model
Member: UDP-N-acetylglucosamine 1-carboxyvinyltransferase, gene murA (Psyc_1904), UniProt Q4FQF6, EC 2.5.1.7
  phosphoenolpyruvate + UDP-N-acetyl-alpha-D-glucosamine = UDP-N-acetyl-3-O-(1-carboxyvinyl)-alpha-D-glucosamine + phosphate [RHEA:18681]
  Location: Cytoplasm
  Function: Cell wall formation. Adds enolpyruvyl to UDP-N-acetylglucosamine.
  Evidence for the pathway: by sequence model
Member: UDP-N-acetylenolpyruvoylglucosamine reductase, gene murB (Psyc_0948), UniProt Q4FT57, EC 1.3.1.98
  UDP-N-acetyl-alpha-D-muramate + NADP(+) = UDP-N-acetyl-3-O-(1-carboxyvinyl)-alpha-D-glucosamine + NADPH + H(+) [RHEA:12248]
  Cofactors: FAD
  Location: Cytoplasm
  Function: Cell wall formation.
  Evidence for the pathway: by sequence model
Member: UDP-N-acetylmuramate--L-alanine ligase, gene murC (Psyc_1750), UniProt Q4FQW0, EC 6.3.2.8
  UDP-N-acetyl-alpha-D-muramate + L-alanine + ATP = UDP-N-acetyl-alpha-D-muramoyl-L-alanine + ADP + phosphate + H(+) [RHEA:23372]
  Location: Cytoplasm
  Evidence for the pathway: by sequence model
Member: UDP-N-acetylmuramoylalanine--D-glutamate ligase, gene murD (Psyc_2040), UniProt Q4FQ21, EC 6.3.2.9
  UDP-N-acetyl-alpha-D-muramoyl-L-alanine + D-glutamate + ATP = UDP-N-acetyl-alpha-D-muramoyl-L-alanyl-D-glutamate + ADP + phosphate + H(+) [RHEA:16429]
  Location: Cytoplasm
  Evidence for the pathway: by sequence model
Member: UDP-N-acetylglucosamine--N-acetylmuramyl-(pentapeptide) pyrophosphoryl-undecaprenol N-acetylglucosamine transferase, gene murG (Psyc_1751), UniProt Q4FQV9, EC 2.4.1.227
  di-trans,octa-cis-undecaprenyl diphospho-N-acetyl-alpha-D-muramoyl-L-alanyl-D-glutamyl-meso-2,6-diaminopimeloyl-D-alanyl-D-alanine + UDP-N-acetyl-alpha-D-glucosamine = di-trans,octa-cis-undecaprenyl diphospho-[N-acetyl-alpha-D-glucosaminyl-(1->4)]-N-acetyl-alpha-D-muramoyl-L-alanyl-D-glutamyl-meso-2,6-diaminopimeloyl-D-alanyl-D-alanine + UDP + H(+) [RHEA:31227]
  Location: Cell inner membrane; Peripheral membrane protein; Cytoplasmic side
  Evidence for the pathway: by sequence model
